albendazole sulfoxide
Mus musculus, Comparative Toxicogenomics Database, MeSH C027186

Interactions in context:
- ABCG2 protein affects the transport of albendazole sulfoxide (PMID 15703302)
